Pathway figure: Genome-scale mechanistic modeling of signaling pathways made easy: A bioconductor/cytoscape/web server framework for the analysis of omic data
Paper: Genome-scale mechanistic modeling of signaling pathways made easy: A bioconductor/cytoscape/web server framework for the analysis of omic data. Kinza Rian, et al. Comput Struct Biotechnol J. 2021;19:2968-2978. PMC8170118, F6

Caption: Holistic assessment of the impact of mutations. LoF of gene RAP1GAP, an inhibitor of the Rap1 pathway, causes a constitutive activation of different inflammatory processes in the cell. Functions.
